Caption: Simplified schematic of the somatosensory thalamus. In the lemniscal pathway, neurons in the principal trigeminal nucleus project to the dorsomedial section of the thalamic ventral posterior medial nucleus (VPMdm), which in turn projects to the primary somatosensory cortex (S1), where they terminate in ‘barrels’, dense clusters of small neurons in layer IV. In the extralemniscal pathway, neurons in the caudal part of the interpolar spinal trigeminal nucleus (Sp5I) are clustered into whisker‐related barreletes and project to the ventrolateral domain of the VPM (VPMvl). The axons of VPMvl neurons project to the septa between the barrels of S1 and to the secondary somatosensory cortex (S2). In the paralemniscal pathway, neurons in the rostral part of the interpolar spinal trigeminal nucleus project, among other targets, to the medial sector of the posterior nucleus (PO) and to the zona incerta (ZI). The axons of PO neurons project to layer V of S1, S2 and to the primary motor cortex (MC). The ventral posterior lateral (VPL), receives inputs from gracile and cuneate nuclei and projects to ‘barrels’ in the somatosensory cortex. The medial lemniscal and pyramidal tracts are indicated in blue near the ventral surface at each rostrocaudal location. Anatomical schemes (from Paxinos & Watson) show the regions specified on the map of sections in different rostrocaudal positions relative to bregma.
Paper: At the centre of neuronal, synaptic and axonal pathology in murine prion disease: degeneration of neuroanatomically linked thalamic and brainstem nuclei. Renata Reis, et al. Neuropathol Appl Neurobiol. 2015 Oct;41(6):780-797. PMC4744702, F5
Pathway figure: Simplified schematic of the somatosensory thalamus
